Riluzole
Homo sapiens, Comparative Toxicogenomics Database, MeSH D019782

Riluzole results in increased activity of protein:
- CASP3, CASP4, CASP8, CASP9 (PMID 19528481)
- CASP7 (PMID 22700542)
- NR1I2 (PMID 25455453)

Riluzole results in increased expression of protein:
- ATF6, HSPA5, XBP1 (PMID 30280407)

Riluzole results in decreased expression of mRNA:
- KLK2, KLK3, TMPRSS2 (PMID 30280407)

Riluzole results in decreased activity of protein:
- CYP1A1, CYP1B1 (PMID 33814510)

Riluzole results in increased expression of mRNA:
- UTRN (PMID 22028826)

Interactions in context:
- Chloroquine inhibits the reaction [Riluzole results in increased degradation of and results in decreased expression of AR protein] (PMID 30280407)
- Chloroquine inhibits the reaction [Riluzole results in increased degradation of and results in decreased expression of AR protein alternative form] (PMID 30280407)
- Riluzole promotes the reaction [AR protein binds to SQSTM1 protein] (PMID 30280407)
- Riluzole results in increased degradation of and results in decreased expression of AR protein (PMID 30280407)
- Riluzole results in increased degradation of and results in decreased expression of AR protein alternative form (PMID 30280407)
- Riluzole results in increased degradation of and results in decreased expression of AR protein mutant form (PMID 30280407)
- STF 083010 inhibits the reaction [Riluzole results in increased degradation of and results in decreased expression of AR protein] (PMID 30280407)
- Palmitic Acid promotes the reaction [Riluzole results in increased activity of CASP3 protein] (PMID 22700542)
- Palmitic Acid promotes the reaction [Riluzole results in increased activity of CASP7 protein] (PMID 22700542)
- [IL6 protein co-treated with IL1A protein co-treated with TNF protein co-treated with lipopolysaccharide, Escherichia coli O111 B4] results in increased susceptibility to Riluzole (PMID 19362101)
- Riluzole inhibits the reaction [VEGFA protein results in increased phosphorylation of PRKCB protein] (PMID 16303979)

Effects on cell and tissue processes:
- Riluzole results in increased apoptotic process, in Pancreas, Cell Line, Tumor (PMID 19528481)
- Riluzole results in increased autophagy, in Prostate, Cell Line, Tumor (PMID 30280407)
- Riluzole inhibits the reaction [1-Methyl-4-phenylpyridinium results in increased cell death], in Neurons, Cell Line, Tumor (PMID 11080177)
- Riluzole inhibits the reaction [VEGFA protein results in increased cell population proliferation], in Umbilical Veins, Endothelial Cells, Cell Line (PMID 16303979)
- Riluzole inhibits the reaction [VEGFA protein results in increased cell population proliferation], in Retina, Endothelial Cells, Cells, Cultured (PMID 16303979)
- Riluzole results in increased positive regulation of ATF6-mediated unfolded protein response, in Prostate, Cell Line, Tumor (PMID 30280407)
- Riluzole results in increased regulation of blood pressure, in Cardiovascular System (PMID 10828653)
- Riluzole inhibits the reaction [Oxidopamine results in increased response to oxidative stress], in Neurons, Cell Line, Tumor (PMID 11080177)
- Riluzole results in increased response to oxidative stress, in Pancreas, Cell Line, Tumor (PMID 19528481)
